Pathway figure: CAF-Mediated Mechanisms and Biomarkers in LNM of HNSCC
Paper: Unraveling the impact of cancer-associated fibroblasts on lymphatic metastasis of head and neck squamous cell carcinoma. Zunxuan Xie, et al. Cell Oncol (Dordr). 2026 Feb;49(1). PMC12748323, F4
Automatic matches of the figure's words to Homo sapiens gene names (unchecked): TAM, CXCL14, CD44, COMP, POSTN, RGS4, SPARC, QKI, CCL2, STAT3, HAS2

Caption: CAF-Mediated Mechanisms and Biomarkers in LNM of HNSCC. ZEB1, zinc finger E-box-binding homeobox 1; OPN, osteopontin; EMT/MET, epithelial-mesenchymal transition / mesenchymal-epithelial transition; EMP, epithelial-mesenchymal plasticity; COMP, cartilage oligomeric matrix protein; RGS4, regulator of G protein signaling 4; POSTN, periostin; FN, fibronectin; KDELR1, KDEL endoplasmic reticulum protein retention receptor 1; grCAF, growth-restricted cancer-associated fibroblast; HIF-1α, hypoxia-inducible factor 1-alpha; MT1-MMP, membrane-type 1 matrix metalloproteinase; proMMP2, pro-matrix metalloproteinase 2; ITGB1, integrin beta-1; BMI1, BMI1 polycomb ring finger oncogene; IL-33, interleukin 33; QKI, quaking RNA binding protein; AKT/STAT3, protein kinase B / signal transducer and activator of transcription 3 signaling pathway; YOD1, Deubiquitinating Enzyme YOD1; FSP1, fibroblast-specific protein 1; SPARC, secreted protein acidic and rich in cysteine; Reelin, extracellular matrix glycoprotein Reelin; MT, metal-binding protein; HAS2, hyaluronan synthase 2; TAM, tumor-associated macrophage
